Adhesion by CEAM
Organism: Homo sapiens
Source: CellPhoneDB v5

Ligand -> receptor pairs (+ joins subunits):
- CEACAM5 -> CD8A (adhesion-adhesion; PMID 24104458)
- CEACAM5 -> CEACAM1 (adhesion-adhesion; PMID 24987108)
- CEACAM5 -> CD1D (adhesion-adhesion; PMID 24104458)
- CEACAM5 -> CEACAM6 (adhesion-adhesion)
- CEACAM1 -> SELE (adhesion-adhesion; PMID 1378450)
- CEACAM1 -> CEACAM8 (adhesion-adhesion; PMID 24743304)
- CEACAM1 -> CEACAM6 (adhesion-adhesion; PMID 21982860)
- CEACAM1 -> CD209 (adhesion-adhesion; PMID 16282604, 16246332)
- CEACAM8 -> CEACAM6 (adhesion-adhesion; PMID 11590190)
- CEACAM6 -> CEACAM6 (adhesion-adhesion; PMID 11590190)

Ligand-side genes: CEACAM1 (Cell adhesion molecule CEACAM1); CEACAM5 (Cell adhesion molecule CEACAM5); CEACAM6 (Cell adhesion molecule CEACAM6); CEACAM8 (Cell adhesion molecule CEACAM8)
Receptor genes: CD1D (Antigen-presenting glycoprotein CD1d); CD209 (CD209 antigen); CD8A (T-cell surface glycoprotein CD8 alpha chain); CEACAM1 (Cell adhesion molecule CEACAM1); CEACAM6 (Cell adhesion molecule CEACAM6); CEACAM8 (Cell adhesion molecule CEACAM8); SELE (E-selectin)